A biochemical reaction

Equation
N,N-Dimethylglycine + 2 Oxidized ferredoxin + H2O <=> Sarcosine + Formaldehyde + 2 Reduced ferredoxin + 2 H+

Compounds
- H2O (C00001, H2O)
- Formaldehyde (C00067, CH2O)
- H+ (C00080, H)
- Reduced ferredoxin (C00138)
- Oxidized ferredoxin (C00139)
- Sarcosine (C00213, C3H7NO2)
- N,N-Dimethylglycine (C01026, C4H9NO2)

Substrate-product pairs
- Sarcosine / N,N-Dimethylglycine (RC00181)

Pathways
- Glycine, serine and threonine metabolism (map00260)
- Metabolic pathways (map01100)

Modules
- Betaine degradation, bacteria, betaine => pyruvate (M00975)

Name of this reaction: N,N-dimethylglycine:ferredoxin oxidoreductase (demethylating)
KEGG reaction R13028

Enzymes
- N,N-dimethylglycine/sarcosine dehydrogenase (ferredoxin) (EC 1.5.7.3)

Orthologs
- N,N-dimethylglycine/sarcosine dehydrogenase (dgcA, ddhC, K21833)
- N,N-dimethylglycine/sarcosine dehydrogenase ferredoxin subunit (dgcB, K21834)
- N,N-dimethylglycine/sarcosine catabolism electron transfer flavoprotein subunit alpha (etfA, K25960)
- N,N-dimethylglycine/sarcosine catabolism electron transfer flavoprotein subunit beta (etfB, K25961)

Cross-references
- RHEA: 74170
